Data on one enzyme class from the literature (BRENDA) (part 7 of 11)
Reaction: cyclobutadipyrimidine (in DNA) = 2 pyrimidine residues (in DNA)
Reaction and mechanism in Drosophila melanogaster: cyclobutadipyrimidine (in DNA) = 2 pyrimidine residues (in DNA) (photo-induced intramolecular electron transfer in photolyases and initial electron-transfer bifurcation in repair complexes. Seven electron-transfer reactions in 10 elementary steps in all classes of CPD photolyases. Unified electron-transfer pathway through a conserved structural configuration that bifurcates to favor direct tunneling in prokaryotes and a two step hopping mechanism in eukaryotes. Complete photocycles of CPD repair by class I and class II PLs, overview) [Zhang 2016]
Natural substrates and products in Drosophila melanogaster: cyclobutadipyrimidine (in DNA) -> 2 pyrimidine residues (in DNA) [Zhang 2016, Vechtomova 2020]
Substrates and products in Drosophila melanogaster: cyclobutadipyrimidine in DNA -> pyrimidine residues in DNA [Kim 1996]
Cofactors in Drosophila melanogaster: FADH2 (enzyme contains FAD) [Kim 1996]; folate (enzyme contains folate) [Kim 1996]; FAD (the enzyme uses a fully reduced flavin, FADH-, cofactor to repair sunlight-induced DNA lesions) [Zhang 2016]; 5,10-methenyltetrahydrofolate [Vechtomova 2020]; 7,8-didemethyl-8-hydroxy-5-deazaflavin [Vechtomova 2020]; FAD [Vechtomova 2020]
Function in Drosophila melanogaster: evolution (CPD photolyases are highly diversified and can be subdivided into three classes (I to III), as well as single-stranded DNA (ssDNA)-specific PLs. Unrooted phylogenetic tree of the PL-CRY protein family and representative members.The class II PL is distant from the other subfamilies, critical active-site residues that vary between the class I PLs and the other subfamilies, overview) [Zhang 2016]; physiological function (CPD photolyase is a blue-light-activated enzyme that repairs ultraviolet-induced DNA damage which occurs in the form of cyclobutane pyrimidine dimers (CPDs). The enzyme uses a fully reduced flavin (FADH-) cofactor to repair sunlight-induced DNA lesions) [Zhang 2016]; physiological function (the enzyme repairs DNA damage caused by UV-B radiation by exposure to UV-A/blue light simultaneously or subsequently) [Vechtomova 2020]
Cloning in Drosophila melanogaster: expression in Escherichia coli [Kim 1996]
Natural substrates and products in Sulfurisphaera tokodaii: cyclobutadipyrimidine (in DNA) -> 2 pyrimidine residues (in DNA) [Rousseau 2018, Vechtomova 2020]
Substrates and products in Sulfurisphaera tokodaii: cyclobutadipyrimidine in DNA -> 2 pyrimidine residues in DNA [Fujihashi 2007]; enzyme in complex with CPD moiety, molecular docking study [Rousseau 2018]
Cofactors in Sulfurisphaera tokodaii: FAD [Fujihashi 2007, Rousseau 2018, Vechtomova 2020]; FAD (a second FAD molecule is present in the antenna pigment binding pocket) [Mueller 2009]
Specific activity in Sulfurisphaera tokodaii: protein shows phoreactive activity determined by UV/Vis-spectroscopy at 265 nm [Fujihashi 2007]
Function in Sulfurisphaera tokodaii: enzyme structure comparisons and molecular modeling, overview. The enzyme from Sulfolobus tokodaii is hyperthermophile. There is a significant adenine-mediated superexchange contribution to the electron transfer repair reaction when CPD is complexed with the photolyases in Anacystis nidulans (mesophile) and in the two extremophiles (Thermus thermophilus and Solfolobus tokodaii) at their physiological temperatures. In contrast, the predominant electron transfer mechanism in the Escherichia coli photolyase at its physiological temperature (37°C) is direct electron transfer, with only about 3% of the strongest electron transfer pathways mediated by adenine. Role of adenine in the CPD repair, adenine flipping [Rousseau 2018]; physiological function (the enzyme repairs DNA damage caused by UV-B radiation by exposure to UV-A/blue light simultaneously or subsequently) [Vechtomova 2020]
Crystal structure in Sulfurisphaera tokodaii: crystal structure of the protein is determined at 2.8 A resolution with the molecular replacement method. Crystal structure of the St-photolyase is superimposed very well on the three known photolyases from Escherichia coli, Anacystis nidulans and Thermus thermophilus including the catalytic cofactor FAD. Surprisingly, another FAD molecule is found at the position of the light-harvesting cofactor. This second FAD molecule is well accommodated in the crystal structure, suggesting that FAD works as a novel light-harvesting cofactor of photolyase. In addition, two of the four CPD recognition residues in the crystal structure of Anacystis nidulans are not found in St-photolyase, indicating that St-photolyase might recognize cyclobutane pyrimidine dimer with a geometry different from that of Anphotolyase. RCSB PDB accession code: 2E0I [Fujihashi 2007]
Cloning in Sulfurisphaera tokodaii: cloned in Escherichia coli as a C-terminal His-tagged fusion protein [Fujihashi 2007]
Purification in Sulfurisphaera tokodaii: protein is purified using Ni-NTA and hydrophobic columns [Fujihashi 2007]
Natural substrates and products in Potorous tridactylus: expression in transgenic mice leads to superior survival, reduced acute UV effects like erythema, hyperplasia or apoptosis when treated with photoreactivating light [Schul 2002]; CPDs and 6-4PPs play different roles in UV-induced cell death in normal and NER-deficient human cells [de Lima-Bessa 2008]; cyclobutadipyrimidine (in DNA) -> 2 pyrimidine residues (in DNA) [Vechtomova 2020]
Substrates and products in Potorous tridactylus: cyclobutadipyrimidine in DNA -> pyrimidine residues in DNA [Sutherland 1981, de Lima-Bessa 2008]; cyclobutadipyrimidine in DNA -> 2 pyrimidine residues in DNA [Schul 2002]
Cofactors in Potorous tridactylus: FADH2 [de Lima-Bessa 2008]; FAD [Vechtomova 2020]
Function in Potorous tridactylus: malfunction (using transgenic mice expressing Potorous tridactylus CPD-photolyase, it is shown that Potorous CPD-photolyase affects the clock by shortening the period of behavioral rhythms. Constitutively expressed CPD-photolyase is shown to reduce the amplitude of circadian oscillations in cultured cells and to inhibit CLOCK/BMAL1 driven transcription by interacting with CLOCK. Potorous CPD-photolyase can restore the molecular oscillator in the liver of (clock-deficient) Cry1/Cry2 double knockout mice) [Chaves 2011b]; physiological function (the enzyme repairs DNA damage caused by UV-B radiation by exposure to UV-A/blue light simultaneously or subsequently) [Vechtomova 2020]
Variants in Potorous tridactylus: transgenic mice are generated with a transgene for a marsupial CPD photolyase. These mice exhibit a 40% increase of repair for CPD lesions in intact skin and cultured fibroblasts that is accompanied by an improved resistance against acute UV-induced effects like erythema (sunburn), epidermal hyperplasia or apoptosis. Expression of the CPD photolyase in mice efficiently suppresses the formation of skin carcinomas [Essen 2006]
Cloning in Potorous tridactylus: expression in transgenic mice [Schul 2002]; expressed in SV-40 transformed human fibroblasts [de Lima-Bessa 2008]
Application in Potorous tridactylus: medicine (exploring therapeutic possibilities of ectopic CPD photolyase expression) [Essen 2006]
Natural substrates and products in Cucumis sativus: CPD photolyase, which rapidly repairs CPDs, is essential for plant survival under sunlight containing UVB [Ioki 2008]
Substrates and products in Cucumis sativus: cyclobutadipyrimidine in salmon sperm DNA -> 2 pyrimidine residues in salmon sperm DNA (optimal activity at 400 nm wavelength, no activity at 300 nm, 500 nm and in the dark) [Hada 2000b]; cyclobutadipyrimidine in DNA -> 2 pyrimidine residues in DNA [Takeuchi 2007]; cyclobutadipyrimidine in DNA -> pyrimidine residues in DNA (light with wavelengths around 400 nm is utilized for DNA repair by PHR) [Ioki 2008]
Cofactors in Cucumis sativus: FADH2 [Ioki 2008]
Activators (+) in Cucumis sativus: the transcription of the CPD photolyase gene is activated by UVB light (310 nm) [Ioki 2008]
Inhibitors (-) in Cucumis sativus: H2O2 (addition of H2O2 to the enzyme solution also inactivates CPD photolyase activity) [Takeuchi 2007]
Specific activity in Cucumis sativus: monochromatic UV irradiation at wavelengths above 300 nm increases the level of CsPHR transcripts similarly to irradiation at wavelengths below 320 nm, but reduces CPD photolyase activity compared with the dark control. Exposure of a CPD photolyase solution to UV-C (254 nm) reduces enzyme activity and induces accumulation of H2O2. Addition of H2O2 to the enzyme solution also inactivates CPD photolyase activity [Takeuchi 2007]; polychromatic UV- irradiation increases activity of CPD photolyase by an amount which depends on UV irradiance, and the level of CsPHR transcripts temporarily increases before the activity reaches a constant level. UV light above 320 nm is more effective than visible light at increasing CPD photolyase activity [Takeuchi 2007]
Source tissue in Cucumis sativus: seedling [Hada 2000b, Ioki 2008]; level of CsPHR transcripts increase immediately after the start of UV-irradiation and gradually decrease after 4 h. After irradiation for 10 h the transcript level is almost the same as the initial level [Takeuchi 2007]
Temperature optimum in Cucumis sativus: 25 °C (assay at) [Takeuchi 2007]
Cloning in Cucumis sativus: expressed in Arabidopsis thaliana [Ioki 2008]
Purification in Cucumis sativus: partial [Hada 2000b]; protein is purified by use of a Sephadex G-25 spin column and a DEAE-Sephacel column [Takeuchi 2007]
Reaction and mechanism in Aspergillus nidulans: cyclobutadipyrimidine (in DNA) = 2 pyrimidine residues (in DNA) (using a transient absorption setup, cyclobutane thymine dimer repair in the main UV absorption band of intact thymine at 266 nm is monitored. Flavin transitions that overlay DNA-based absorption changes at 266 nm are monitored independently in the visible and subtracted to obtain the true repair kinetics. Restoration of intact thymine show a short lag and a biexponential rise with time constants of 0.2 and 1.5 ns. The two time constants are assigned to splitting of the intradimer bonds (creating one intact thymine and one thymine anion radical T-) and electron return from T- to the FAD cofactor with recovery of the second thymine, respectively) [Thiagarajan 2011]
Natural substrates and products in Aspergillus nidulans: CryA can repair DNA upon exposure to UVA light similar to other photolyase proteins, CryA represses sexual development under UVA350-370 nm light and exhibits a regulatory function during light-dependent development and DNA repair activity, in the wild type strain mechanisms such as excision repair mask the DNA photolyase activity of CryA [Bayram 2008]
Substrates and products in Aspergillus nidulans: cyclobutadipyrimidine in DNA -> pyrimidine residues in DNA [Bayram 2008]; cyclobutadipyrimidine in DNA -> pyrimidine residues in DNA (the substrate is a modified thymidine 10-mer with a central T = T and all other bases, except the one at the 3' end, replaced by 5,6-dihydrothymine (5S:5R stereoisomer ratio 90:10)) [Thiagarajan 2011]
Cofactors in Aspergillus nidulans: FADH2 (the isoalloxazine ring is sandwiched between a salt bridge comprising an arginine and an aspartate residue: R352/D380 and short polypeptide stretches: A385-N386/G389-W390. Another conserved interaction is a hydrogen bond formed between the N5 nitrogen of the isoalloxazine group and a conserved asparagine: N386. Mutagenesis and ultrafast kinetic spectroscopy revealed a consecutive chain of three conserved tryptophan residues with the order: Y469 -(?)- W314- W367- W390- FAD(H)) [Essen 2006]; FADH2 [Bayram 2008]; FAD [Thiagarajan 2011]
Localisation in Aspergillus nidulans: nucleus [Bayram 2008]
Source tissue in Aspergillus nidulans: mycelium [Bayram 2008]
Variants in Aspergillus nidulans: mutation of Q411 and K414 affect the affinity toward cyclobutane-pyrimidine dimer-containing DNA [Essen 2006]; R350A (conserved arginine forms a salt bridge with phosphate+1. Among several active-site mutants this R/A mutant is found to exhibit the greatest effect by lowering the selectivity toward cyclobutane-pyrimidine dimer-containing DNA 32-fold and the quantum yield of CPD cleavage from 98% to about 60%) [Essen 2006]
Storage in Aspergillus nidulans: glycerol to a final concentration of 50% (v/v) is added to the photolyase, storage at -70°C [Sancar 2006]
Cloning in Aspergillus nidulans: phr gene is expressed under the control of a tac promoter on plasmid pUNC1993 in Escherichia coli strain CSR603 FlaciQ. Conditions are similar as expression for the enzyme derived from Escherichia coli. With the exception that induction is with 1 mM IPTG and postinduction incubation at 37°C continues for 10 h prior to harvesting the cells. [Sancar 2006]; expressed in DANN-repair deficient Escherichia coli strains DH5alpha and MACH-1 [Bayram 2008]
Purification in Aspergillus nidulans: protein is purified by ammonium sulfate precipitation, blue sepharose chromatography, DNA cellulose chromatography and BioGel P-100 chromatography. The described procedure typically yields 5 mg of above 90% pure photolyase from 5 liters of culture. Full activity of the enzyme is achieved only by postpurification supplementation with deazaflavin, as Escherichia coli does not produce deazaflavin [Sancar 2006]
Natural substrates and products in Chlamydomonas reinhardtii: cyclobutadipyrimidine in DNA -> 2 pyrimidine residues in DNA [Petersen 1999]; cyclobutadipyrimidine (in DNA) -> 2 pyrimidine residues (in DNA) [Sommer 2017, Vechtomova 2020]; the enzyme has blue light photoreceptor activity and CPD photolyase activity. Signaling might be mediated by the PHR besides its effects on the C-terminal extension, conformational changes in cryptochromes upon illumination, overview [Sommer 2017]
Substrates and products in Chlamydomonas reinhardtii: conformational changes in the PHR, infrared spectral analysis and isotope labeling, overview [Sommer 2017]
Cofactors in Chlamydomonas reinhardtii: FAD [Sommer 2017, Vechtomova 2020]
Function in Chlamydomonas reinhardtii: light-induced conformational changes in the plant cryptochrome photolyase homology region resolved by selective isotope labeling and infrared spectroscopy [Sommer 2017]; physiological function (the enzyme repairs DNA damage caused by UV-B radiation by exposure to UV-A/blue light simultaneously or subsequently) [Vechtomova 2020]
Localisation in Chlamydomonas reinhardtii: chloroplast [Petersen 1999]; nucleus [Petersen 1999]
Molecular weight in Chlamydomonas reinhardtii: 100000 Da (fusion protein with maltose-binding protein) [Petersen 1999]
Temperature optimum in Chlamydomonas reinhardtii: 37 °C (assay at) [Petersen 1999]
Cloning in Chlamydomonas reinhardtii: fusion protein with maltose-binding protein, expressed in Escherichia coli [Petersen 1999]
Natural substrates and products in Dunaliella salina: cyclobutadipyrimidine (in DNA) -> 2 pyrimidine residues (in DNA) [Jiang 2017, Vechtomova 2020]
Substrates and products in Dunaliella salina: comparison of repair activity of the photolyase in the wild-type strain PGEX-4T-1-DsPHR2 and the mutant strain PGEX-4T-1-DsPHR2-Q336H in vitro and in vitro and under different salt concentrations, overview. The mutant shows reduced repair activity compared to wild-type, and the survival rate declines rapidly as salinity increased in the mutant Q336H, while in the wild-type strain, there is no change in the survival rate [Jiang 2017]
Cofactors in Dunaliella salina: FAD [Jiang 2017, Vechtomova 2020]
Inhibitors (-) in Dunaliella salina: glycerol (the influence of glycerol concentration on the enzymatic activity in the Q336H mutant is significantly greater than that in wild-type CPD photolyase (P < 0.05). The repair activity of the mutant enzyme Q336H decreases gradually as glycerol concentration increases, while for wild-type CPD photolyase, the trend for repair activity under different glycerol concentrations first increases and then decreases) [Jiang 2017]
Specific activity in Dunaliella salina: photoreactivation of the Dunaliella salina photolyase is determined by an complementation assay in an Escherichia coli mutant strain SY2 which is deficient in photoreactivation, nucleotide excision repair, and recombination: cells show a significant increase in survival rate when irradiated with UV-C [Cheng 2007]
Function in Dunaliella salina: physiological function (residue Gln336 is important for the repair activity of CPD photolyase in Dunaliella salina and may represent key amino acid residues under salt stress) [Jiang 2017]; physiological function (the enzyme repairs DNA damage caused by UV-B radiation by exposure to UV-A/blue light simultaneously or subsequently) [Vechtomova 2020]
Source tissue in Dunaliella salina: real-time PCR analysis indicate that transcription of PHR2 is induced by UV-C, white light, high salinity, and H2O2 [Cheng 2007]
Variants in Dunaliella salina: comparison of repair activity of the photolyase in the wild-type strain PGEX-4T-1-DsPHR2 and the mutant strain PGEX-4T-1-DsPHR2-Q336H in vitro and in vitro and under different salt concentrations, overview. The mutant shows reduced repair activity compared to wild-type, and the survival rate declines rapidly as salinity increased in the mutant Q336H, while in the wild-type strain, there is no change in the survival rate [Jiang 2017]; Q336H (site-directed mutagenesis of the alpha13 conserved amino acid residue) [Jiang 2017]
Subunits in Dunaliella salina: secondary structure domain of CPD photolyase prediction [Jiang 2017]
Substrates and products in Oryza meridionalis: cyclobutadipyrimidine in DNA -> pyrimidine residues in DNA [Iwamatsu 2008]
Cofactors in Oryza meridionalis: FAD [Iwamatsu 2008]
Function in Oryza meridionalis: evolution (the full-length amino acid sequence of CPD photolyase from Oryza sativa cv. Sasanishiki compared with that of the Oryza meridionalis W1299 strain shows ten amino acid differences, strain W1299 has the alterations: F114L, Q126R, I250M, D258H, F260Y, C305R, V313I, Q367H, Y434F and P495L) [Teranishi 2013]; evolution (the full-length amino acid sequence of CPD photolyase from Oryza sativa cv. Sasanishiki compared with that of the Oryza meridionalis W1626 strain shows three amino acid differences, strain W1299 has the alterations: P13S, Q126R and T416P) [Teranishi 2013]; physiological function (in plants, CPD photolyase activity is a crucial factor for determining UVB sensitivity) [Teranishi 2013]
Localisation in Oryza meridionalis: chloroplast (contains a relatively high proportion of the phosphorylated CPD photolyase) [Teranishi 2013]; mitochondrion (contains a high proportion of unphosphorylated CPD photolyase) [Teranishi 2013]; phosphorylation of CPD photolyase is involved in the translocation of this enzyme to organelles [Teranishi 2013]; nucleus (contains a relatively high proportion of the phosphorylated CPD photolyase) [Teranishi 2013]
Source tissue in Oryza meridionalis: leaf [Iwamatsu 2008, Teranishi 2013]
Post-translational modification in Oryza meridionalis: phosphoprotein (the enzyme is phosphorylated at Ser7. Phosphorylation of CPD photolyase is involved in the translocation of the enzyme to organelles) [Teranishi 2013]
Subunits in Oryza meridionalis: x * 54000, unphosphorylated enzyme, SDS-PAGE, x * 56000, phosphorylated enzyme, SDS-PAGE [Teranishi 2013]
Molecular weight in Oryza meridionalis: 54000 Da (x * 54000, unphosphorylated enzyme, SDS-PAGE, x * 56000, phosphorylated enzyme, SDS-PAGE) [Teranishi 2013]; 56000 Da (x * 54000, unphosphorylated enzyme, SDS-PAGE, x * 56000, phosphorylated enzyme, SDS-PAGE) [Teranishi 2013]
Purification in Oryza meridionalis: native enzyme from leaves, purification under dim red light, by UV-damaged DNA affinity batch method and dialysis [Teranishi 2013]
Natural substrates and products in Saccharolobus solfataricus: cyclobutadipyrimidine (in DNA) -> 2 pyrimidine residues (in DNA) [Gindt 2016]
Substrates and products in Saccharolobus solfataricus: cyclobutadipyrimidine (in DNA) -> 2 pyrimidine residues (in DNA) (the substrate used in binding experiments, UV-p(dT)10 (denoted as ssDNA), is a single strand oligothymidylate with an average of a single CPD lesion randomly arranged on the 10mer) [Gindt 2016]; the first step in the repair mechanism: substrate recognition and binding is s measured by isothermal titration calorimetry [Gindt 2016]
Cofactors in Saccharolobus solfataricus: FAD (enzyme SsPL is an unusual photolyase in that it contains two FAD cofactors. One FAD cofactor is part of the active site of the protein and required for both DNA binding and repair. The second cofactor, the putative accessory chromophore, may play a role as a light-harvesting pigment, it is always present in the fully oxidized FAD state. The active site cycles between FADH-, the fully reduced form required for activity, and FADH radical, the one-electron oxidized or semiquinone form, SsPL is isolated with the active site mainly in the FADH· state. The accessory FAD does not appear to readily undergo any reduction-oxidation chemistry, and it is always found in the fully oxidized state) [Gindt 2016]
KM in Saccharolobus solfataricus: thermodynamic and kinetic study, overview [Gindt 2016]
Function in Saccharolobus solfataricus: the enzymatic activity and thermodynamics of substrate binding for the enzyme from Sulfolobus solfataricus are directly compared to the enzyme from Escherichia coli, overview. Turnover numbers and catalytic activity are virtually identical, but organic co-solvents may be necessary to maintain activity of the thermophilic protein at higher temperatures. UV-damaged DNA binding to the thermophilic protein is less favorable by about 2 kJ/mol. The enthalpy of binding is about 10 kJ/mol less exothermic for the thermophile, but the amount and type of surface area buried upon DNA binding appears to be somewhat similar. The most important finding is observed when ionic strength studies are used to separate binding interactions into electrostatic and nonelectrostatic contributions, DNA binding to the thermophilic protein appears to lack the electrostatic contributions observed with the mesophilic protein. Reported differences between mesophilic and thermophilic enzymes include an increase in the number of ion pairs/salt bridges, better packing of hydrophobic amino acids, and increased hydrogen bonding for the thermophilic proteins. Comparison of the enthalpy of binding. Analysis of enzyme-substrate interactions, overview [Gindt 2016]; physiological function (DNA photolyase is a structure-specific DNA repair enzyme that reverses one of the most common types of UV damage in DNA molecules, the cis-syn cyclobutylpyrimidine dimer (CPD)) [Gindt 2016]
pH optimum in Saccharolobus solfataricus: 7 (assay at) [Gindt 2016]
Temperature optimum in Saccharolobus solfataricus: 45 °C (recombinant enzyme) [Gindt 2016]
Temperature range in Saccharolobus solfataricus: 25-50 °C (the activity increases slightly from 25-45°C. At 50°C under the solvent conditions of the assay, the SsPL appears to denature after repair of the DNA substrate is mostly complete) [Gindt 2016]
Cloning in Saccharolobus solfataricus: gene phrB, recombinant expression in Escherichia coli strain Rosetta 2 (DE3) [Gindt 2016]
Purification in Saccharolobus solfataricus: recombinant enzyme from Escherichia coli strain Rosetta 2 (DE3) by desalting gel filtration, Cibacron Blue 3GA affinity and heparin affinity chromatography, and ultrafiltration [Gindt 2016]

Enzyme: EC 4.1.99.3: deoxyribodipyrimidine photo-lyase.
Protein in Drosophila melanogaster: studied in [Kim 1996]; phr (Q24443) [Zhang 2016, Vechtomova 2020]
Names used in Drosophila melanogaster: class II DmPL [Zhang 2016]; class II PL [Zhang 2016]; CPD photolyase [Zhang 2016, Vechtomova 2020]; DmPL [Zhang 2016]; DNA photolyase [Zhang 2016, Vechtomova 2020]; PHR [Zhang 2016, Vechtomova 2020]; CPD PHR II [Vechtomova 2020]; cyclobutane pyrimidine dimer photolyase [Vechtomova 2020]
Protein in Sulfurisphaera tokodaii: studied in [Fujihashi 2007, Mueller 2009]; phr (F9VNB1) (i.e. Sulfurisphaera tokodaii) [Rousseau 2018]; phr (F9VNB1) [Vechtomova 2020]
Names used in Sulfurisphaera tokodaii: photolyase [Fujihashi 2007]; St-photolyase [Fujihashi 2007]; CPD-photolyase [Mueller 2009]; CPD-Phr [Mueller 2009]; CPD photolyase [Vechtomova 2020]; cyclobutane pyrimidine dimer photolyase [Vechtomova 2020]; DNA photolyase [Vechtomova 2020]; PHR [Vechtomova 2020]
Protein in Potorous tridactylus: studied in [Sutherland 1981, Schul 2002, Essen 2006, de Lima-Bessa 2008, Chaves 2011b]; PHR (Q28811) [Vechtomova 2020]
Names used in Potorous tridactylus: CPD photolyase [Essen 2006, Chaves 2011b, Vechtomova 2020]; CPD-photolyase [de Lima-Bessa 2008]; CPDphr [de Lima-Bessa 2008]; cyclobutane pyrimidine dimer photolyase [Vechtomova 2020]; DNA photolyase [Vechtomova 2020]; PHR [Vechtomova 2020]
Protein in Cucumis sativus: cv. Hokushin [Hada 2000b]; studied in [Takeuchi 2007]; cultivar Hokushin [Ioki 2008]
Names used in Cucumis sativus: CPD photolyase [Takeuchi 2007, Ioki 2008]; CsPHR [Takeuchi 2007]; PHR [Ioki 2008]
Protein in Aspergillus nidulans: studied in [Essen 2006, Sancar 2006, Bayram 2008, Thiagarajan 2011]
Names used in Aspergillus nidulans: Cry1 [Essen 2006]; DNA photolyase [Essen 2006, Sancar 2006]; PHR [Sancar 2006]; CPD photolyase [Bayram 2008, Thiagarajan 2011]; CryA (the CryA sequence is located within the group of class I CPD photolyases) [Bayram 2008]
Protein in Chlamydomonas reinhardtii: CHLRE_12g533000v5 (Q9XHE2) [Petersen 1999, Vechtomova 2020]; CPH1 (Q42696) [Sommer 2017]
Names used in Chlamydomonas reinhardtii: CPH1 [Sommer 2017]; CPH1-PHR [Sommer 2017]; PHR [Sommer 2017, Vechtomova 2020]; CPD photolyase [Vechtomova 2020]; cyclobutane pyrimidine dimer photolyase [Vechtomova 2020]; DNA photolyase [Vechtomova 2020]
Protein in Dunaliella salina: PHR2 (A0T3C8) [Cheng 2007, Vechtomova 2020]; PHR2 (A0T3C8) (i.e. Protococcus salinus) [Jiang 2017]
Names used in Dunaliella salina: CPD photolyase [Cheng 2007, Jiang 2017, Vechtomova 2020]; PHR2 [Cheng 2007, Jiang 2017]; cyclobutane pyrimidine dimers photolyase [Jiang 2017]; cyclobutane pyrimidine dimer photolyase [Vechtomova 2020]; DNA photolyase [Vechtomova 2020]; PHR [Vechtomova 2020]
Protein in Oryza meridionalis: strains W1299 and W1626 [Iwamatsu 2008]; studied in [Teranishi 2013]
Names used in Oryza meridionalis: CPD photolyase [Iwamatsu 2008, Teranishi 2013]; cyclobutane pyrimidine dimer photolyase [Iwamatsu 2008, Teranishi 2013]
Protein in Saccharolobus solfataricus: phr (F9VNB1) (i.e. Sulfolobus solfataricus) [Gindt 2016]
Names used in Saccharolobus solfataricus: DNA photolyase [Gindt 2016]; PhrB [Gindt 2016]; SsPL [Gindt 2016]

References:
[Sutherland 1981] Sutherland, B.M. Photoreactivating enzymes (1981), The Enzymes, 3rd Ed. (Boyer, P. D. , ed. ), 14, 481-505.
[Kim 1996] Kim, S.T.; Malhotra, K.; Ryo, H.; Sancar, A.; Todo, T. Purification and characterization of Drosophila melanogaster photolyase (1996), Mutat. Res., 363, 97-104.
[Schul 2002] Schul, W.; Jans, J.; Rijksen, Y.M.; Klemann, K.H.; Eker, A.P.; de Wit, J.; Nikaido, O.; Nakajima, S.; Yasui, A.; Hoeijmakers, J.H.; van der Horst, G.T. Enhanced repair of cyclobutane pyrimidine dimers and improved UV resistance in photolyase transgenic mice (2002), EMBO J., 21, 4719-4729.
[Hada 2000b] Hada, M.; Iida, Y.; Takeuchi, Y. Action spectra of DNA photolyases for photorepair of cyclobutane pyrimidine dimers in sorghum and cucumber (2000), Plant Cell Physiol., 41, 644-648.
[Petersen 1999] Petersen, J.L.; Lang, D.W.; Small, G.D. Cloning and characterization of a class II DNA photolyase from Chlamydomonas (1999), Plant Mol. Biol., 40, 1063-1071.
[Essen 2006] Essen, L.O.; Klar, T. Light-driven DNA repair by photolyases (2006), Cell. Mol. Life Sci., 63, 1266-1277.
[Fujihashi 2007] Fujihashi, M.; Numoto, N.; Kobayashi, Y.; Mizushima, A.; Tsujimura, M.; Nakamura, A.; Kawarabayasi, Y.; Miki, K. Crystal structure of archaeal photolyase from Sulfolobus tokodaii with two FAD molecules: implication of a novel light-harvesting cofactor (2007), J. Mol. Biol., 365, 903-910.
[Cheng 2007] Cheng, L.; Qiao, D.R.; Lu, X.Y.; Xiong, Y.; Bai, L.H.; Xu, H.; Yang, Y.; Cao, Y. Identification and expression of the gene product encoding a CPD photolyase from Dunaliella salina (2007), J. Photochem. Photobiol. B, Biol., 87, 137-143.
[Takeuchi 2007] Takeuchi, Y.; Inoue, T.; Takemura, K.; Hada, M.; Takahashi, S.; Ioki, M.; Nakajima, N.; Kondo, N. Induction and inhibition of cyclobutane pyrimidine dimer photolyase in etiolated cucumber (Cucumis sativus) cotyledons after ultraviolet irradiation depends on wavelength (2007), J. Plant Res., 120, 365-374.
[Sancar 2006] Sancar, G.B.; Sancar, A. Purification and characterization of DNA photolyases (2006), Methods Enzymol., 408, 121-156.
[de Lima-Bessa 2008] de Lima-Bessa, K.M.; Armelini, M.G.; Chigancas, V.; Jacysyn, J.F.; Amarante-Mendes, G.P.; Sarasin, A.; Menck, C.F. CPDs and 6-4PPs play different roles in UV-induced cell death in normal and NER-deficient human cells (2008), DNA Repair, 7, 303-312.
[Bayram 2008] Bayram, O.; Biesemann, C.; Krappmann, S.; Galland, P.; Braus, G.H. More than a repair enzyme: Aspergillus nidulans photolyase-like CryA is a regulator of sexual development (2008), Mol. Biol. Cell, 19, 3254-3262.
[Iwamatsu 2008] Iwamatsu, Y.; Aoki, C.; Takahashi, M.; Teranishi, M.; Ding, Y.; Sun, C.; Kumagai, T.; Hidema, J. UVB sensitivity and cyclobutane pyrimidine dimer (CPD) photolyase genotypes in cultivated and wild rice species (2008), Photochem. Photobiol. Sci., 7, 311-320.
[Ioki 2008] Ioki, M.; Takahashi, S.; Nakajima, N.; Fujikura, K.; Tamaoki, M.; Saji, H.; Kubo, A.; Aono, M.; Kanna, M.; Ogawa, D.; Fukazawa, J.; Oda, Y.; Yoshida, S.; Watanabe, M.; Hasezawa, S.; Kondo, N. An unidentified ultraviolet-B-specific photoreceptor mediates transcriptional activation of the cyclobutane pyrimidine dimer photolyase gene in plants (2008), Planta, 229, 25-36.
[Mueller 2009] Mueller, M.; Carell, T. Structural biology of DNA photolyases and cryptochromes (2009), Curr. Opin. Struct. Biol., 19, 277-285.
[Chaves 2011b] Chaves, I.; Nijman, R.M.; Biernat, M.A.; Bajek, M.I.; Brand, K.; da Silva, A.C.; Saito, S.; Yagita, K.; Eker, A.P.; van der Horst, G.T. The potorous CPD photolyase rescues a cryptochrome-deficient mammalian circadian clock (2011), PLoS ONE, 6, e23447.
[Thiagarajan 2011] Thiagarajan, V.; Byrdin, M.; Eker, A.P.; Mueller, P.; Brettel, K. Kinetics of cyclobutane thymine dimer splitting by DNA photolyase directly monitored in the UV (2011), Proc. Natl. Acad. Sci. USA, 108, 9402-9407.
[Teranishi 2013] Teranishi, M.; Nakamura, K.; Furukawa, H.; Hidema, J. Identification of a phosphorylation site in cyclobutane pyrimidine dimer photolyase of rice (2013), Plant Physiol. Biochem., 63, 24-29.
[Jiang 2017] Jiang, T.; Wang, Y.; Tang, Z.; Huang, G.; Xu, H.; Qiao, D.; Cao, Y. Repair activity of Gln336 on the FAD binding domain of CPD photolyase in Dunaliella salina under stress (2017), Chin. J. Appl. Environ. Biol., 23, 238-243 .
[Rousseau 2018] Rousseau, B.J.G.; Shafei, S.; Migliore, A.; Stanley, R.J.; Beratan, D.N. Determinants of photolyases DNA repair mechanism in Mesophiles and Extremophiles (2018), J. Am. Chem. Soc., 140, 2853-2861 .
[Gindt 2016] Gindt, Y.M.; Edani, B.H.; Olejnikova, A.; Roberts, A.N.; Munshi, S.; Stanley, R.J. The missing electrostatic interactions between DNA substrate and Sulfolobus solfataricus DNA photolyase what is the role of charged amino acids in thermophilic DNA binding proteins? (2016), J. Phys. Chem. B, 120, 10234-10242 .
[Sommer 2017] Sommer, C.; Dietz, M.; Patschkowski, T.; Mathes, T.; Kottke, T. Light-induced conformational changes in the plant cryptochrome photolyase homology region resolved by selective isotope labeling and infrared spectroscopy (2017), Photochem. Photobiol., 93, 881-887 .
[Zhang 2016] Zhang, M.; Wang, L.; Shu, S.; Sancar, A.; Zhong, D. Bifurcating electron-transfer pathways in DNA photolyases determine the repair quantum yield (2016), Science, 354, 209-213 .
[Vechtomova 2020] Vechtomova, Y.L.; Telegina, T.A.; Kritsky, M.S. Evolution of proteins of the DNA photolyase/cryptochrome family (2020), Biochemistry, 85, S131-S153.